Fatty acid biosynthesis in Streptococcus pyogenes serotype M4 (strain MGAS10750)

Class: Lipid metabolism

Member: Beta-ketoacyl-[acyl-carrier-protein] synthase III, gene fabH (MGAS10750_Spy1554), UniProt Q1J582, EC 2.3.1.180
  malonyl-[ACP] + acetyl-CoA + H(+) = 3-oxobutanoyl-[ACP] + CO2 + CoA [RHEA:12080]
  Location: Cytoplasm
  Evidence for the pathway: by sequence model
